Caption: ( 1) Under physiological circumstances there is a tightly control of mucosal antigen trafficking (antigen sampling) that, in concert with specific immune cells and chemokine and cytokine mediators lead to anergy and therefore to mucosal tolerance. ( 2) Gut dysbiosis causes inappropriate production of increased amount of zonulin with subsequent functional loss of gut barrier function, followed by microbiota-derived antigen and endotoxin trafficking from the lumen to the lamina propria triggering innate and immunoregulatory responses causing a pro-inflammatory micromilieu. ( 3) If this process continues, an adaptive immune response is mounted, causing production of pro-inflammatory cytokines, including interferon gamma (IFN-γ) and tumor necrosis factor alpha (TNF-α) that cause further opening of the paracellular pathway to the passage of antigens, creating a vicious cycle. ( 4) Ultimately, these processes lead to break of tolerance with subsequent onset of chronic inflammatory disease whose nature is influenced by the specific host genetic background that dictates which organ or tissue will be targeted by the inflammatory process. DC, dendritic cell; IL-10, interleukin 10; TGF-β, transforming growth factor beta; Tregs, regulatory T cells. This figure was re-used from Zonulin, a regulator of epithelial and endothelial barrier functions, and its involvement in chronic inflammatory diseases. Tissue Barriers. doi:10.1080/21688370.2016.1251384 with permissions .
Paper: All disease begins in the (leaky) gut: role of zonulin-mediated gut permeability in the pathogenesis of some chronic inflammatory diseases. Alessio Fasano. F1000Res. 2020;9:F1000 Faculty Rev-69. PMC6996528, F1
Pathway figure: Proposed chain of events leading to chronic inflammatory disease
